EC 6.4.1.6: acetone carboxylase (BRENDA)
Reaction: acetone + CO2 + ATP + 2 H2O = acetoacetate + AMP + 2 phosphate
Class: Ligases > Forming carbon-carbon bonds > Ligases that form carbon-carbon bonds (only sub-subclass identified to date)
Synonyms: acetone carboxylase, acetone-carboxylating enzyme, ACX, AcxA, AcxB, AcxC, Alide_1502, Alide_1503, Alide_1504, carboxylase, acetone
MetaCyc pathways: acetone degradation II (to acetoacetate)
BRENDA pathways: propanol degradation

Birks, S.J.; Kelly, D.J. Assay and properties of acetone carboxylase, a novel enzyme involved in acetone-dependent growth and CO2 fixation in Rhodobacter capsulatus and other photosynthetic and denitrifying bacteria (1997), Microbiology, 143, 755-766.
Organisms: Paracoccus pantotrophus, Paracoccus pantotrophus LMD82.1, Rhodobacter capsulatus, Rhodobacter capsulatus PAS100, Rhodomicrobium vannielii, Rhodomicrobium vannielii RB4
Protein: LMD82.1 [Paracoccus pantotrophus, Paracoccus pantotrophus LMD82.1]; PAS100 [Rhodobacter capsulatus, Rhodobacter capsulatus PAS100]; RB4 [Rhodomicrobium vannielii, Rhodomicrobium vannielii RB4]
Reaction and mechanism: acetone + CO2 + ATP + 2 H2O = acetoacetate + AMP + 2 phosphate (biotin-independent, activity is strongly induced by growth on acetone) [Rhodobacter capsulatus]
Natural substrates and products: acetone + CO2 + ATP + H2O -> acetoacetate + AMP + phosphate (initial step in acetone metabolism) [Rhodobacter capsulatus, Rhodobacter capsulatus PAS100]
Substrates and products: acetone + CO2 + ATP + H2O -> acetoacetate + AMP + phosphate [Rhodomicrobium vannielii, Paracoccus pantotrophus, Rhodomicrobium vannielii RB4, Paracoccus pantotrophus LMD82.1]; acetone + CO2 + ATP + H2O -> acetoacetate + AMP + phosphate (phosphate buffer, CoA and magnesium ions needed) [Rhodobacter capsulatus, Rhodobacter capsulatus PAS100]; butanone + CO2 + ATP + H2O -> 3-oxopentanoate + AMP + phosphate [Rhodobacter capsulatus, Rhodobacter capsulatus PAS100]
Cofactors: ATP [Rhodobacter capsulatus]
Metals and ions: Mg2+ (required for assay, stimulating) [Rhodobacter capsulatus]
Activators (+): acetyl-CoA [Paracoccus pantotrophus]; acetyl-CoA (dependent on, gives more reproducible and larger degree of stimulation than CoA) [Rhodobacter capsulatus]; CoA (stimulates acetone-dependent CO2 fixation) [Rhodobacter capsulatus]; NAD(P)H [Rhodobacter capsulatus]
Inhibitors (-): ATP (in high concentrations) [Rhodobacter capsulatus]
KM: 0.03 mM for acetone [Rhodobacter capsulatus]
Specific activity: a few hundred pmol per minute and mg protein [Rhodobacter capsulatus]
Subunits: x * 70000 + x * 85000, also 60000 Da and small amounts of 35000 Da subunits exist, SDS-PAGE [Rhodobacter capsulatus]
Molecular weight: 70000 Da (x * 70000 + x * 85000, also 60000 Da and small amounts of 35000 Da subunits exist, SDS-PAGE) [Rhodobacter capsulatus]; 85000 Da (x * 70000 + x * 85000, also 60000 Da and small amounts of 35000 Da subunits exist, SDS-PAGE) [Rhodobacter capsulatus]
pH optimum: 7.2 [Rhodobacter capsulatus]
Temperature optimum: 30 °C (assay at) [Rhodobacter capsulatus]
Storage: -20°C [Rhodobacter capsulatus]
Purification: ion-exchange chromatography [Rhodobacter capsulatus]

Clark, D.D.; Ensign, S.A. Evidence for an inducible nucleotide-dependent acetone carboxylase in Rhodococcus rhodochrous B276 (1999), J. Bacteriol., 181, 2752-2758.
Organisms: Rhodobacter capsulatus, Xanthobacter versatilis, Rhodococcus rhodochrous
Protein: B276, ATCC 31338, formerly Nocardia corallina [Rhodococcus rhodochrous]
Reaction and mechanism: acetone + hydrogen carbonate + 2 ATP + 3 H2O = acetoacetate + 2 AMP + 4 phosphate (activity is induced in suspensions of acetone- and isopropanol-grown cells) [Rhodococcus rhodochrous]
Substrates and products: acetone + CO2 + ATP + H2O -> acetoacetate + AMP + phosphate [Rhodobacter capsulatus, Xanthobacter versatilis]; acetone + CO2 + ATP + H2O -> acetoacetate + AMP + phosphate (low activity with ATP) [Rhodococcus rhodochrous]; acetone + CO2 + GTP + H2O -> acetoacetate + GMP + phosphate (better activity than with ATP) [Rhodococcus rhodochrous]; butanone + CO2 + ATP + H2O -> 3-oxopentanoate + AMP + phosphate [Rhodobacter capsulatus, Rhodococcus rhodochrous, Xanthobacter versatilis]; enzyme expressed by acetone and isopropanol grown cells, not by propylene or glucose grown cells [Rhodococcus rhodochrous, Xanthobacter versatilis]; 2-pentanone, 3-pentanone and 2-hexanone as well as short-chain aliphatic alkanes and alkenes, including propane, are substrates. Several other nucleoside triphosphates are used [Rhodococcus rhodochrous]
Cofactors: ATP [Rhodobacter capsulatus, Xanthobacter versatilis]; ATP (low activity) [Rhodococcus rhodochrous]; GTP [Rhodococcus rhodochrous]; ITP [Rhodococcus rhodochrous]; nucleoside triphosphate required, ATP does not support acetone carboxylation [Rhodococcus rhodochrous]
Metals and ions: K+ (required as stimulatory but not essential cofactor) [Xanthobacter versatilis]; Mg2+ [Rhodobacter capsulatus]; Mg2+ (stimulatory effect on enzyme activity) [Rhodococcus rhodochrous]; Mg2+ (required as stimulatory but not essential cofactor) [Xanthobacter versatilis]; dependent on the presence of a divalent metal [Rhodococcus rhodochrous]; NH4+ (stimulatory effect on enzyme activity) [Rhodococcus rhodochrous]
Inhibitors (-): no inhibition by avidin [Rhodococcus rhodochrous]
Specific activity: GTP shows best specific activity of tested nucleoside triphosphates: ATP, ITP, XTP, CTP and UTP [Rhodococcus rhodochrous]; 0.0015-0.003 µmol/min/mg (cell extracts) [Rhodococcus rhodochrous]; 0.014 µmol/min/mg (with ITP as nucleoside triphosphate) [Rhodococcus rhodochrous]; 0.016 µmol/min/mg (with GTP as nucleoside triphosphate) [Rhodococcus rhodochrous]; 0.07-0.15 µmol/min/mg (cell suspension) [Rhodococcus rhodochrous]; 0.225 µmol/min/mg [Xanthobacter versatilis]
Subunits: trimer (1 * 85000, 1 * 74000, 1 * 16000, SDS-PAGE) [Rhodococcus rhodochrous]; trimer (1 * 68400, 1 * 78800, 1 * 23000 by SDS-PAGE and 1 * 78300, 1 * 85300, 1 * 19600 by mass spectrometry. Subunits have an alpha2beta2gamma2 quaternary structure) [Xanthobacter versatilis]
Molecular weight: 16000 Da (1 * 85000, 1 * 74000, 1 * 16000, SDS-PAGE) [Rhodococcus rhodochrous]; 19600 Da (1 * 68400, 1 * 78800, 1 * 23000 by SDS-PAGE and 1 * 78300, 1 * 85300, 1 * 19600 by mass spectrometry. Subunits have an alpha2beta2gamma2 quaternary structure) [Xanthobacter versatilis]; 23000 Da (1 * 68400, 1 * 78800, 1 * 23000 by SDS-PAGE and 1 * 78300, 1 * 85300, 1 * 19600 by mass spectrometry. Subunits have an alpha2beta2gamma2 quaternary structure) [Xanthobacter versatilis]; 68400 Da (1 * 68400, 1 * 78800, 1 * 23000 by SDS-PAGE and 1 * 78300, 1 * 85300, 1 * 19600 by mass spectrometry. Subunits have an alpha2beta2gamma2 quaternary structure) [Xanthobacter versatilis]; 74000 Da (1 * 85000, 1 * 74000, 1 * 16000, SDS-PAGE) [Rhodococcus rhodochrous]; 78300 Da (1 * 68400, 1 * 78800, 1 * 23000 by SDS-PAGE and 1 * 78300, 1 * 85300, 1 * 19600 by mass spectrometry. Subunits have an alpha2beta2gamma2 quaternary structure) [Xanthobacter versatilis]; 78800 Da (1 * 68400, 1 * 78800, 1 * 23000 by SDS-PAGE and 1 * 78300, 1 * 85300, 1 * 19600 by mass spectrometry. Subunits have an alpha2beta2gamma2 quaternary structure) [Xanthobacter versatilis]; 85000 Da (1 * 85000, 1 * 74000, 1 * 16000, SDS-PAGE) [Rhodococcus rhodochrous]; 85300 Da (1 * 68400, 1 * 78800, 1 * 23000 by SDS-PAGE and 1 * 78300, 1 * 85300, 1 * 19600 by mass spectrometry. Subunits have an alpha2beta2gamma2 quaternary structure) [Xanthobacter versatilis]
pH optimum: 8 (assay at) [Rhodococcus rhodochrous]
Temperature optimum: 30 °C (assay at) [Rhodobacter capsulatus]; 30 °C [Rhodococcus rhodochrous, Xanthobacter versatilis]
Purification: DEAE-Sepharose chromatography, but hydrophobic interaction, gel filtration and anion-exchange chromatography by Q-Sepharose resulted in large loss of activity [Rhodococcus rhodochrous]

Sluis, M.K.; Ensign, S.A. Purification and characterization of acetone carboxylase from Xanthobacter strain Py2 (1997), Proc. Natl. Acad. Sci. USA, 94, 8456-8461.
Organisms: Xanthobacter autotrophicus Py2
Substrates and products: acetone + CO2 + ATP + H2O -> acetoacetate + AMP + phosphate; butanone + CO2 + ATP + H2O -> 3-oxopentanoate + AMP + phosphate; enzyme expressed by acetone and isopropanol grown cells, not by propylene or glucose grown cells; 2-pentanone, 3-pentanone, 2-hexanone and chloroacetone are substrates
Cofactors: ATP (obligate requirement)
Metals and ions: Mg2+; addition of Fe2+, Mn2+, Zn2+, Ca2+, Co2+, Cu2+ or Ni2+ do not stimulate the enzyme activity above the maximal levels obtained in the presence of Mg2+ alone
KM: 0.0078 mM for acetone; 0.122 mM for ATP; 4.17 mM for CO2 (cosubstrate bicarbonate)
Specific activity: 0.094 µmol/min/mg (usage of butanone); 0.225 µmol/min/mg (usage of acetone at 30°C and pH 7.6)
Subunits: trimer (1 * 68400, 1 * 78800, 1 * 23000 by SDS-PAGE and 1 * 78300, 1 * 85300, 1 * 19600 by mass spectrometry. Subunits have an alpha2beta2gamma2 quaternary structure)
Molecular weight: 19600 Da (1 * 68400, 1 * 78800, 1 * 23000 by SDS-PAGE and 1 * 78300, 1 * 85300, 1 * 19600 by mass spectrometry. Subunits have an alpha2beta2gamma2 quaternary structure); 23000 Da (1 * 68400, 1 * 78800, 1 * 23000 by SDS-PAGE and 1 * 78300, 1 * 85300, 1 * 19600 by mass spectrometry. Subunits have an alpha2beta2gamma2 quaternary structure); 68400 Da (1 * 68400, 1 * 78800, 1 * 23000 by SDS-PAGE and 1 * 78300, 1 * 85300, 1 * 19600 by mass spectrometry. Subunits have an alpha2beta2gamma2 quaternary structure); 78300 Da (1 * 68400, 1 * 78800, 1 * 23000 by SDS-PAGE and 1 * 78300, 1 * 85300, 1 * 19600 by mass spectrometry. Subunits have an alpha2beta2gamma2 quaternary structure); 78800 Da (1 * 68400, 1 * 78800, 1 * 23000 by SDS-PAGE and 1 * 78300, 1 * 85300, 1 * 19600 by mass spectrometry. Subunits have an alpha2beta2gamma2 quaternary structure); 85300 Da (1 * 68400, 1 * 78800, 1 * 23000 by SDS-PAGE and 1 * 78300, 1 * 85300, 1 * 19600 by mass spectrometry. Subunits have an alpha2beta2gamma2 quaternary structure); 353000 Da (native molecular weight of enzyme complex)
pH optimum: 7.6
Temperature optimum: 30 °C
Storage: 4°C, pH 6.5-8.0, activity stable for several days
Purification: DEAE-Sepharose chromatography, gel filtration with Sephacryl S-300 column, HiLoad Q-Sepharose column

Nocek, B.; Boyd, J.; Ensign, S.A.; Peters, J.W. Crystallization and preliminary X-ray analysis of an acetone carboxylase from Xanthobacter autotrophicus strain Py2 (2004), Acta Crystallogr. Sect. D, 60, 385-387.
Organisms: Xanthobacter autotrophicus
Crystal structure: hanging drop vapor diffusion method. The enzyme crystallizes in a primitive orthorhombic point group P222, with unit-cell parameters a = 76.2 A, b = 122.0 A, c = 264.2 A. One alphabetagamma half of the large protein complex is located in the asymmetric unit in this crystal form, 3.2 A resolution

Boyd, J.M.; Ensign, S.A. ATP-dependent enolization of acetone by acetone carboxylase from Rhodobacter capsulatus (2005), Biochemistry, 44, 8543-8553.
Organisms: Rhodobacter capsulatus, Rhodobacter capsulatus B10
Substrates and products: acetone + CO2 + ATP + H2O -> acetoacetate + AMP + phosphate (it is proposed that alpha-abstraction from acetone occurs in concert with transfer of the gamma-phosphoryl group of ATP to the carbonyl oxygen, generating phosphoenol acetone as the activated nucleophile for attack on CO2) [Rhodobacter capsulatus, Rhodobacter capsulatus B10]; butanone + CO2 + ATP + H2O -> 3-oxopentanoate + AMP + phosphate (47% of the activity with acetone) [Rhodobacter capsulatus, Rhodobacter capsulatus B10]
Metals and ions: K+ (monovalent cation required: K+, Rb+ or NH4+) [Rhodobacter capsulatus]; Mg2+ (required) [Rhodobacter capsulatus]; NH4+ (monovalent cation required: K+, Rb+ or NH4+) [Rhodobacter capsulatus]; Rb+ (monovalent cation required: K+, Rb+ or NH4+) [Rhodobacter capsulatus]

Sluis, M.K.; Larsen, R.A.; Krum, J.G.; Anderson, R.; Metcalf, W.W.; Ensign, S.A. Biochemical, molecular, and genetic analyses of the acetone carboxylases from Xanthobacter autotrophicus strain Py2 and Rhodobacter capsulatus strain B10 (2002), J. Bacteriol., 184, 2969-2977.
Organisms: Xanthobacter autotrophicus
Natural substrates and products: not present at detectable levels in cells grown with carbon sources other than acetone
Substrates and products: acetone + CO2 + ATP + H2O -> acetoacetate + AMP + phosphate (no detectable activity observed with CTP, ITP, GTP, XTP or pyrophosphate)
Metals and ions: Fe (contains 0.7 mol Fe per mol of enzyme); K+ (monovalent ion, K+ or NH4+, at concentration of 20-80 mM, required for optimal acetone carboxylase activity); Mn (contains 1.3 mol Mn per mol of enzyme); NH4+ (monovalent ion, K+ or NH4+, at concentration of 20-80 mM, required for optimal acetone carboxylase activity); Zn (contains 1.0 mol Zn per mol of enzyme)
KM: 0.0000042 mM for CO2; 0.0078 mM for acetone; 0.122 mM for ATP
kcat: 1.33 s-1 for acetone
Specific activity: 0.24 µmol/min/mg
Source tissue: culture condition:acetylacetone-grown cell; not present at detectable levels in cells grown with carbon sources other than acetone
Subunits: hexamer (alpha2beta2gamma2, 2 * 79000 + 2 * 68000 + 2 * 23000, SDS-PAGE); hexamer (alpha2beta2gamma2, 2 * 85300 + 2 * 78300 + 2 * 19600, MALDI-TOF)
Molecular weight: 19600 Da (alpha2beta2gamma2, 2 * 85300 + 2 * 78300 + 2 * 19600, MALDI-TOF); 23000 Da (alpha2beta2gamma2, 2 * 79000 + 2 * 68000 + 2 * 23000, SDS-PAGE); 68000 Da (alpha2beta2gamma2, 2 * 79000 + 2 * 68000 + 2 * 23000, SDS-PAGE); 78300 Da (alpha2beta2gamma2, 2 * 85300 + 2 * 78300 + 2 * 19600, MALDI-TOF); 79000 Da (alpha2beta2gamma2, 2 * 79000 + 2 * 68000 + 2 * 23000, SDS-PAGE); 85300 Da (alpha2beta2gamma2, 2 * 85300 + 2 * 78300 + 2 * 19600, MALDI-TOF); 353000 Da (gel filtration)
Stability: 4°C, enzyme in cell extract, stable for several days
Oxidation stability: sensitive to oxygen

Boyd, J.M.; Ellsworth, H.; Ensign, S.A. Bacterial acetone carboxylase is a manganese-dependent metalloenzyme (2004), J. Biol. Chem., 279, 46644-46651.
Organisms: Rhodobacter capsulatus, Rhodobacter capsulatus B10
Substrates and products: acetone + CO2 + ATP + H2O -> acetoacetate + AMP + phosphate [Rhodobacter capsulatus, Rhodobacter capsulatus B10]
Metals and ions: Mn2+ (enzyme contains 1.9 Mn2+ per alpha2beta2gamma2 multimer, tightly bound and not removed upon dialysis against various metal ion chelators. Presence of a mononuclear Mn2+ center with possible spin coupling of two mononuclear sites. Manganese is essential for acetone carboxylation) [Rhodobacter capsulatus]; Mn2+ (tightly bound to the enzyme and not removed upon dialysis against various metal chelators. Presence of a mononuclear Mn2+ center, with possible spin coupling of two mononuclear sites. Mn2+ is essential for acetone carboxylation) [Rhodobacter capsulatus]

Brahmachary, P.; Wang, G.; Benoit, S.L.; Weinberg, M.V.; Maier, R.J.; Hoover, T.R. The human gastric pathogen Helicobacter pylori has a potential acetone carboxylase that enhances its ability to colonize mice (2008), BMC Microbiol., 8, 14.
Organisms: Helicobacter pylori
Protein: mouse-adapted strain SSI
Natural substrates and products: operon acxABC encoding acetone carboxylase is involved in survival of the bacterium in stomach
Variants: inactivation of operon acxABC encoding acetone carboxylase with a chloramphenicol resistance cassette. In mouse colonization studies the numbers of Helicobacter pylori recovered from mice inoculated with the acxB:cat mutant are generally one to two orders of magnitude lower than those recovered from mice inoculated with the parental strain
Application: medicine (inactivation of operon acxABC encoding acetone carboxylase with a chloramphenicol resistance cassette. In mouse colonization studies the numbers of Helicobacter pylori recovered from mice inoculated with the acxB:cat mutant are generally one to two orders of magnitude lower than those recovered from mice inoculated with the parental strain)

Loh, J.T.; Gupta, S.S.; Friedman, D.B.; Krezel, A.M.; Cover, T.L. Analysis of protein expression regulated by the Helicobacter pylori ArsRS two-component signal transduction system (2010), J. Bacteriol., 192, 2034-2043.
Organisms: Helicobacter pylori
Expression: up-regulated (the AcxA, AcxB and AcxC subunit proteins are expressed at higher levels in the sensor kinase arsS mutant strains than in the wild type strains)
Names used: AcxA (subunit); AcxB (subunit); AcxC (subunit)

Dullius, C.H.; Chen, C.Y.; Schink, B. Nitrate-dependent degradation of acetone by Alicycliphilus and Paracoccus strains and comparison of acetone carboxylase enzymes (2011), Appl. Environ. Microbiol., 77, 6821-6825.
Organisms: Alicycliphilus denitrificans
Protein: isolated from strain KN Bun08 and K601T
Natural substrates and products: acetone + CO2 + ATP + H2O -> acetoacetate + AMP + phosphate; butanone + CO2 + ATP + H2O -> 3-oxopentanoate + AMP + phosphate (strain KN Bun08 also carboxylates also butanone)
Molecular weight: three bands observed with SDS-PAGE: 85000, 78000, 20000 Da
pH optimum: 8 (assay at)
Temperature optimum: 28 °C (assay at)
Purification: enriched from cell extracts of Alicycliphilus denitrificans by two subsequent DEAE Sepharose column procedures
Names used: acetone-carboxylating enzyme

Rosier, C.; Leys, N.; Henoumont, C.; Mergeay, M.; Wattiez, R. Purification and characterization of the acetone carboxylase of Cupriavidus metallidurans strain CH34 (2012), Appl. Environ. Microbiol., 78, 4516-4518.
Organisms: Cupriavidus metallidurans
Protein: strain CH34
Substrates and products: 2-butanone + CO2 + ATP + H2O -> 2-methyl-3-oxobutanoate + AMP + phosphate; acetone + CO2 + ATP + H2O -> acetoacetate + AMP + phosphate
Metals and ions: K+ (stimulate the acetone carboxylase activity); KHCO3 (stimulate the acetone carboxylase activity)
Subunits: hexamer (heterohexameric complex alpha2beta2gamma2, 2 * 86000 + 2 * 76000 + 2 * 19000, SDS-PAGE)
Molecular weight: 19000 Da (SDS-PAGE, alpha subunit); 76000 Da (SDS-PAGE, alpha subunit); 86000 Da (SDS-PAGE, alpha subunit); 388000 Da (gel filtration)
pH range: 6.5-8
Purification: using anion DEAE-Sepharose chromatography followed by Sephacryl S300 molecular filtration
Names used: acetone carboxylase; ACX

Oosterkamp, M.; Boeren, S.; Atashgahi, S.; Plugge, C.; Schaap, P.; Stams, A. Proteomic analysis of nitrate-dependent acetone degradation by Alicycliphilus denitrificans strain BC (2015), FEMS Microbiol. Lett., 362, fnv080 .
Organisms: Alicycliphilus denitrificans, Alicycliphilus denitrificans BC
Protein: A0A858ZRU9, A0A858ZS51, A0A858ZRP5 (E8TTA6 i.e. alpha-subunit, E8TTA5 i.e. beta-subunit, E8TTA7 i.e. gamma-subunit) [Alicycliphilus denitrificans, Alicycliphilus denitrificans BC]
Function: physiological function (nitrate-dependent acetone degradation is activated by carboxylation of acetone and follows a proposed acetone degradation pathway, using an acetone carboxylase converting acetone to acetoacetate, an AMP-dependent synthetase/ligase converting acetoacetate to acetoacetyl-CoA, and an acetyl-CoA acetyltransferase cleaving acetoacetyl-CoA to two acetyl-CoA) [Alicycliphilus denitrificans]
Expression: up-regulated (enzyme is about 4000fold more abundant in acetone-grown cells than in acetate-grown cells) [Alicycliphilus denitrificans]
Names used: Alide_1502 (beta subunit, gene name) [Alicycliphilus denitrificans]; Alide_1503 (catalytic alpha subunit, gene name) [Alicycliphilus denitrificans]; Alide_1504 (gamma subunit, gene name) [Alicycliphilus denitrificans]